Regulated entity: ISCU
Type: protein
Organism: Homo sapiens
Identifier: Q9H1K1
Protein name: Iron-sulfur cluster assembly enzyme ISCU

Curated causal relations that act on it:
1. MTOR (Serine/threonine-protein kinase mTOR) up-regulates ISCU by phosphorylation at Ser14 (FRLRRAAsALLLRSP); acting in mTORC1.
  Evidence (PMID 23508953; Homo sapiens): Here, we demonstrate that mtorc1 associates with iscu and phosphorylates iscu at serine 14. This phosphorylation stabilized iscu protein.
2. mTORC1 (complex: MTOR, RPTOR, DEPTOR, AKT1S1, MLST8) up-regulates ISCU by phosphorylation at Ser14 (FRLRRAAsALLLRSP).
  Evidence (PMID 23508953; Homo sapiens): Here, we demonstrate that mtorc1 associates with iscu and phosphorylates iscu at serine 14. This phosphorylation stabilized iscu protein.